Spermidine biosynthesis in Leptospira interrogans serogroup Icterohaemorrhagiae serovar copenhageni (strain Fiocruz L1-130)

Class: Amine and polyamine biosynthesis

Sub-pathway: spermidine from putrescine
Step 1 of 1: Polyamine aminopropyltransferase, gene speE (LIC_10437), UniProt Q72V65, EC 2.5.1.16
  S-adenosyl 3-(methylsulfanyl)propylamine + putrescine = S-methyl-5'-thioadenosine + spermidine + H(+) [RHEA:12721]
  Location: Cell membrane; Multi-pass membrane protein
  Evidence for the pathway: by sequence model
